Curated chemical-gene interactions, Comparative Toxicogenomics Database
Organism: Cavia

Interactions in context:
- the compound inhibits the reaction [Capsaicin results in increased secretion of CALCA protein] (PMID 7694442)
- the compound inhibits the reaction [resiniferatoxin results in increased secretion of CALCA protein] (PMID 7694442)
- the compound inhibits the reaction [Capsaicin results in increased secretion of TAC1 protein] (PMID 7694442)
- the compound inhibits the reaction [resiniferatoxin results in increased secretion of TAC1 protein] (PMID 7694442)

Compound: Ruthenium Red (MeSH D012430)
